Organism: Vesicomyosocius okutanii subsp. Calyptogena okutanii (strain HA)

Sub-pathway: riboflavin from 2-hydroxy-3-oxobutyl phosphate and 5-amino-6-(D-ribitylamino)uracil
Step 1 of 2: 6,7-dimethyl-8-ribityllumazine synthase, gene ribH (COSY_0464), UniProt A5CWS3, EC 2.5.1.78
  (2S)-2-hydroxy-3-oxobutyl phosphate + 5-amino-6-(D-ribitylamino)uracil = 6,7-dimethyl-8-(1-D-ribityl)lumazine + phosphate + 2 H2O + H(+) [RHEA:26152]
  Function: Catalyzes the formation of 6,7-dimethyl-8-ribityllumazine by condensation of 5-amino-6-(D-ribitylamino)uracil with 3,4-dihydroxy-2-butanone 4-phosphate. This is the penultimate step in the biosynthesis of riboflavin.
  Evidence for the pathway: by sequence model

Pathway: riboflavin biosynthesis (cofactor biosynthesis) in Vesicomyosocius okutanii subsp. Calyptogena okutanii (strain HA).
